Candidate Mus musculus genes, from OCR of the figure and alias matching: Fasl, Fas, Fadd, Apk

Caption: The Fas-FasL pathway and its roles in cell death and cell survival. Fas signaling via the FADD adaptor triggers the MAPK signaling cascade, leading to NF-kB activation and cellular proliferation. Th2 cells are resistant to Fas-mediated apoptosis, as well as to the activation of NF-kB following attachment of FasL. Fas signaling is necessary for the resolution of type 2 inflammation. Nonapoptotic Fas signaling in Th2 cells further contributes to lung inflammation
Paper: Targeting cell signaling in allergic asthma. Seyyed Shamsadin Athari. Signal Transduct Target Ther. 2019;4:45. PMC6799822, F4
Pathway figure: Fas-FasL pathway and its roles in cell death and cell survival
